# hsa-miR-6895-5p

Organism: Homo sapiens
Source: miRTarBase
Content: experimentally tested microRNA to target interactions; genes are those of the organism named

Weak evidence from HITS-CLIP, PMID 19536157 (6):
- C6orf89 (chromosome 6 open reading frame 89)
- CCDC59 (coiled-coil domain containing 59)
- IGF2R (insulin like growth factor 2 receptor)
- PRX (periaxin)
- SAMD4A (sterile alpha motif domain containing 4A)
- ZNF394 (zinc finger protein 394)

Weak evidence from HITS-CLIP, PMID 23313552 (4):
KLHL15 FLOT2 DCAF7 CDKN2B

Weak evidence from HITS-CLIP, PMID 23824327 (23):
ATP6V0A2, WDR55, APPL1, POLR1B, SH3BP2, TIPE2, ABLIM1, DARS1, TXNDC16, TMEM120B, OR7D2, ZSCAN22, KIF1C, R3HDM2, ATP5F1A, ZNF8, ZMAT2, EMC3, TTYH3, GINM1, SGPL1, PRRG4, MCM9

Weak evidence from HITS-CLIP, PMID 27418678 (1):
CYP7B1

Weak evidence from PAR-CLIP, PMID 20371350 (2):
- PRMT6 (protein arginine methyltransferase 6)
- TFCP2L1 (transcription factor CP2 like 1)

Weak evidence from PAR-CLIP, PMID 21572407 (4):
SFPQ FOXC1 HOXA3 EMB

Weak evidence from PAR-CLIP, PMID 22012620 (3):
FANCA RAB15 TOMM40L

Weak evidence from PAR-CLIP, PMID 22100165 (6):
- CENPN (centromere protein N)
- CFAP65 (cilia and flagella associated protein 65)
- KMT2A (lysine methyltransferase 2A)
- POU3F2 (POU class 3 homeobox 2)
- RGS6 (regulator of G protein signaling 6)
- TNFAIP1 (TNF alpha induced protein 1)

Weak evidence from PAR-CLIP, PMID 22291592 (3):
TMEM231, SLC46A1, AHCYL2

Weak evidence from PAR-CLIP, PMID 23446348 (2):
LUZP1, SURF4

Weak evidence from PAR-CLIP, PMID 23592263 (15):
CNNM4, DUSP2, AGO2, SAMD4B, CERS1, LPAR2, EFNB1, ITM2C, C1orf226, ABT1, ATG9A, SRCIN1, PHYHIP, ATG7, MLLT1

Weak evidence from PAR-CLIP, PMID 23708386 (1):
ANKRD24

Weak evidence from PAR-CLIP, PMID 24398324 (1):
- KIF5B (kinesin family member 5B)

Weak evidence from PAR-CLIP, PMID 26701625 (8):
- B4GALT2 (beta-1,4-galactosyltransferase 2)
- FSTL1 (follistatin like 1)
- MARCKSL1 (MARCKS like 1)
- NACC1 (nucleus accumbens associated 1)
- NPLOC4 (NPL4 homolog, ubiquitin recognition factor)
- PDGFB (platelet derived growth factor subunit B)
- SETDB1 (SET domain bifurcated histone lysine methyltransferase 1)
- SMC1A (structural maintenance of chromosomes 1A)

Weak evidence from PAR-CLIP, PMID 27292025 (4):
- FLCN (folliculin)
- GALNS (galactosamine (N-acetyl)-6-sulfatase)
- MTRNR2L1 (MT-RNR2 like 1 (pseudogene))
- POU4F1 (POU class 4 homeobox 1)
